Caption: The main redox signaling-associated mechanisms and their cross-talk in AD progression. NOX, TGF-β, NF-κB and Nrf2 are remarkable mediators of oxidative stress that implicated in AD development. NOX is dedicated contributor Aβ-induced ROS generation, and NOX signaling pathway is closely associated with Aβ deposition and cognitive deficits. TGF-β/Smad signaling also promotes ROS production, and NOX4 is the main cause of TGF-β induced ROS generation via TGF-β/Smad/ROS signaling cascade. In addition, tau protein hyperphosphorylation is another hallmark of AD, which could deteriorate AD through TGF-β/Smad/NOX4/ERK1/2/tau protein cascade. Moreover, metal ions and NF–κB also contributes to AD progression by accelerating ROS and inflammation respectively, while Nrf2 shows potential protective effect against AD via promoting anti-oxidant responses and inhibiting NF–κB. Maxacalcitol is a vitamin D analogue that significantly alleviates cognitive impairment of AD rats through elevating Nrf2, restraining inflammation and reducing the hyperphosphorylation of tau proteins. ERK: extracellular signal-related kinase; GCLM: glutamate-cysteine ligase modifier subunit; HO-1: haem oxygenase-1; Keap1: Kelch-like ECH-associted protein 1; MEK: mitogen-activated protein kinase/extracellular signal-related kinase; NQO1: NAD(P)H dehydrogenase quinone 1, SARA: smad anchor for receptor activation
Paper: Redox signaling and Alzheimer’s disease: from pathomechanism insights to biomarker discovery and therapy strategy. Yuan-Yuan Chen, et al. Biomark Res. 2020;8:42. PMC7488504, F2
Pathway figure: Main redox signaling-associated mechanisms and their cross-talk in AD progression
